Reaction: beta-L-mannose [side 1] = beta-L-mannose [side 2]
Mass and charge balanced. Transport between compartments.
Compounds:
- beta-L-mannose (MNXM44134; chebi:37679), C6H12O6, charge 0, SMILES OC[C@@H]1O[C@H](O)[C@H](O)[C@H](O)[C@H]1O

The same reaction in each source database:
- ModelSEED: beta-L-mannose [outside] = beta-L-mannose [inside]

Names: TRANS-RXNAVI-26433.ce.brachyexp.CPD-11611_CPD-11611

Source identifiers: ModelSEED rxn29400
MetaNetX MNXR178736
